Archaeosine-tRNA biosynthesis: steps and enzymes across species

Class: tRNA modification. Curated in 36 organisms.

Members:
- tRNA-guanine(15) transglycosylase (EC 2.4.2.48), 35 proteins: guanosine(15) in tRNA + 7-cyano-7-carbaguanine = 7-cyano-7-carbaguanosine(15) in tRNA + guanine
- Archaeosine synthase subunit alpha (EC 4.3.3.-), 3 proteins: 7-cyano-7-carbaguanosine(15) in tRNA + L-lysine = 7-N-[(5S)-5-amino-5-carboxypentyl]formamidino-7-deazaguanosine(15) in tRNA
- Archaeosine synthase subunit beta (EC 4.3.2.-), 2 proteins: 7-N-[(5S)-5-amino-5-carboxypentyl]formamidino-7-deazaguanosine(15) in tRNA + S-adenosyl-L-methionine = archaeosine(15) in tRNA + L-1-piperideine-6-carboxylate + 5'-deoxyadenosine + L-methionine + 2 H(+)
- Archaeosine synthase (EC 2.6.1.97), 2 proteins: 7-cyano-7-carbaguanosine(15) in tRNA + L-glutamine + H2O = archaeosine(15) in tRNA + L-glutamate
- Archaeosine synthase (EC 2.6.1.-), 1 protein: 7-cyano-7-carbaguanosine(15) in tRNA + NH4(+) = archaeosine(15) in tRNA
